HSD17B7 (Homo sapiens): relations recorded in Recon X
The pairs below are inferred automatically from reactions and complexes. Any citations are for those, not for the pair itself.

HSD17B7 catalyses a step that follows the step catalysed by AKR1C4 [PMID 7650035, 14643063]; STS [PMID 2668275, 2969800, 6957717, 12732193, 14643063, 16054388].
HSD17B7 catalyses a step that precedes the step catalysed by CYP1A2 [PMID 9380738, 10910964, 12732193, 15961252, 16054388, 16790556]; CYP1B1 [PMID 1449532, 8910454, 9380738, 10910964, 11074351, 12732193 and 11 more]; CYP2A13 [PMID 9380738, 12732193]; CYP2A6 [PMID 9380738, 12732193]; CYP2B6 [PMID 9380738, 12732193]; CYP2C18 [PMID 9380738, 12732193]; CYP2C9 [PMID 9380738, 12732193]; CYP2D6 [PMID 9380738, 12732193]; CYP2E1 [PMID 9380738, 12732193]; CYP2F1 [PMID 9380738, 12732193]; CYP2J2 [PMID 9380738, 12732193]; CYP2S1 [PMID 9380738, 12732193]; CYP3A4 [PMID 1449532, 2271712, 8910454, 9047321, 9380738, 9714305 and 4 more]; CYP3A43 [PMID 9380738, 12732193]; CYP3A7 [PMID 9380738, 12732193]; CYP4B1 [PMID 9380738, 12732193]; CYP4F11 [PMID 9380738, 12732193]; CYP4F12 [PMID 9380738, 12732193]; CYP4F8 [PMID 9380738, 12732193]; CYP4X1 [PMID 9380738, 12732193]; CYP4Z1 [PMID 9380738, 12732193]; HSD3B2 [PMID 11384872, 14643063]; UGT1A10 [PMID 9295054, 12732193, 15117964, 15472229, 16054388].
HSD17B7 controls consumption of androsterone [PMID 14643063]; estrone [PMID 12732193, 12829805, 16054388].
HSD17B7 controls production of 16alpha-hydroxydehydroepiandrosterone [PMID 14643063]; 17beta-estradiol [PMID 12732193, 12829805, 16054388].